L-2-Hydroxyphytanate (cpd01910) in ModelSEED biochemistry

formula C20H39O3, charge -1, mass 327.0; SMILES CC(C)CCCC(C)CCCC(C)CCCC(C)[C@H](O)C(=O)[O-]; InChIKey CGKMKXBKVBXUGK-LFVBFMBRSA-M

Synonyms: (2S)-2-hydroxy-3,7,11,15-tetramethylhexadecanoate; (2S)-2-hydroxyphytanate

KEGG C02982; MetaCyc L-2-HYDROXYPHYTANATE; ChEBI 58398

Consumed in:
- O2 + L-2-Hydroxyphytanate => H2O2 + 2-Oxophytanate (rxn04949, EC 1.1.3.27)
- O2 + L-2-Hydroxyphytanate => H2O2 + 2-oxophytanate (rxn49423)